Reaction: L-lysine (MNXM1364268) [side 1] + Na(+) (MNXM27) [side 2] + L-homoserine (MNXM353) [side 2] = L-lysine (MNXM1364268) [side 2] + Na(+) (MNXM27) [side 1] + L-homoserine (MNXM353) [side 1]
Mass and charge balanced. Transport between compartments.

The same reaction in each source database:
- BiGG: L-Homoserine [cytosol] + Sodium [cytosol] + L-Lysine [extracellular] = L-Lysine [cytosol] + L-Homoserine [extracellular] + Sodium [extracellular]
- VMH: Sodium [extracellular] + L-lysine [cytosol] + L-homoserine [extracellular] => Sodium [cytosol] + L-lysine [extracellular] + L-homoserine [cytosol]

Names: Y+LAT2 Utilized transport

Source identifiers: BiGG r1982, VMH r1982
MetaNetX MNXR105893
